Regulon: serC regulon
Species: Oceanicola granulosus HTCC2516
Database: RegPrecise 3
Biological process: Serine biosynthesis
Regulator family: RF00517
Regulog: serC - Rhodobacterales
Regulator type: RNA regulatory element
Size: 2 genes in 1 operons
Method: comparative genomics reconstruction; positions are relative to the first gene's start codon

Regulated operons:
- serC-serA. Element: GCGGCGGGACACCTC... at -53 (score 66.7). Genes: serC (OG2516_09740): Phosphoserine aminotransferase (EC 2.6.1.52); serA (OG2516_09730): D-3-phosphoglycerate dehydrogenase (EC 1.1.1.95).
